Respiratory chain complex I (incomplete gamma subunit) mitochondrial
Bos taurus, CORUM

Complex I couples the transfer of two electrons from NADH to ubiquinone to the translocation of four protons across the mitochondrial inner membrane.Complex I is an L-shaped molecule with one arm embedded in the mitochondrial inner membane and one arm protruding into the matrix, the peripheral arm.The assembly of complex I is a semi-sequential process in which different preassembled subcomplexes are joined to form the holoenzyme.

Synonyms: NADH:ubiquinone oxidoreductase (EC 1.6.5.3) gamma subunit fragment
Functions: protein complex assembly; hydrogen transport; respiratory electron transport chain; mitochondrial inner membrane; oxidative phosphorylation; aerobic respiration
Purification: far western blotting; affinity chromatography technologies
Reference: PMID 10852722

Subunits (5):
- ND4L (NADH dehydrogenase subunit 4L): NADH-ubiquinone oxidoreductase chain 4L
- NDUFC1 (NADH:ubiquinone oxidoreductase subunit C1): NADH dehydrogenase [ubiquinone] 1 subunit C1, mitochondrial
- ND2 (NADH dehydrogenase subunit 2): NADH-ubiquinone oxidoreductase chain 2
- ND3 (NADH dehydrogenase subunit 3): NADH-ubiquinone oxidoreductase chain 3
- MT-ND1: NADH-ubiquinone oxidoreductase chain 1
